Cilia Beat Frequency, Decreased leads to Mucociliary Clearance, Decreased
Key event relationship 2442, AOP-Wiki
Upstream event: Cilia Beat Frequency, Decreased
Downstream event: Mucociliary Clearance, Decreased

Taxa (evidence): Homo sapiens (high), Mus musculus, Canis lupus, Cavia porcellus, Ovis aries, Lithobates catesbeianus
Life stages: All life stages (high)
Sex: Mixed (high)

Part of:
- Oxidative stress Leading to Decreased Lung Function (AOP 411)
- Oxidative stress Leading to Decreased Lung Function via CFTR dysfunction (AOP 424)
- Oxidative Stress Leading to Decreased Lung Function via Decreased FOXJ1 (AOP 425)

Description:
Synchronized ciliary action transports mucus from the distal lung to the mouth, where it is swallowed or expectorated (Munkholm and Mortensen, 2014). In addition to ASL and mucus properties, the speed of ciliary movement, and hence the effectiveness of mucociliary clearance (MCC), is dependent on ciliary amplitude and beat frequency (Rubin, 2002). CBF itself is influenced by several factors, including changes in the physical and chemical properties of the ASL (especially the periciliary fluid), structural modulation in the cilia, concentration of cyclic nucleotides cAMP and cGMP, and intracellular calcium (Ca2+). Aside from genetic defects leading to ciliopathies, there is ample evidence for prolonged exposure to noxious agents, such as cigarette smoke, nitrogen oxide and sulfur dioxide, playing a major role in decreasing CBF and hampering efficient MCC.

Weight of evidence:
A decrease in CBF resulting from sulfur dioxide exposure reduced mucociliary clearance in dogs (Yeates et al., 1997) and mucociliary activity in guinea pig tracheas (Knorst et al., 1994). In rats, formaldehyde inhalation exposure resulted in lower numbers of ciliated cells, while ciliary activity and mucus flow rates were decreased in a dose and time-dependent manner (Morgan et al., 1986). In humans, CBF positively correlates with nasal mucociliary clearance time (Ho et al., 2001), and bronchiectasis patients have lower nasal CBF and slower mucociliary transport (MCT) (Rutland and Cole, 1981). Administration of nebulized CBF inhibitors and enhancers quantifiably decreased or increased mucociliary clearance, respectively (Boek et al., 1999; Boek et al., 2002). Increased CBF and MCT was also noted in human sinonasal epithelial cell cultures treated with Myrtol®, an essential oil distillate (Lai et al., 2014) and in sheep tracheas and human airway epithelial cultures subjected to temperature changes (Kilgour et al., 2004; Sears et al., 2015). Exposures of frog palate epithelia to formaldehyde and PM10 reduced MCC and mucociliary transport, but only formaldehyde-treated epithelia showed decreases in CBF (Morgan et al., 1984; Macchione et al., 1999; Fló-Neyret et al., 2001).
Ex vivo treatment of sheep trachea with acetylcholine and epinephrine increased CBF, but only acetylcholine increased surface liquid velocity, while both parameters were decreased upon incubation with platelet-activating factor (Seybold et al., 1990).

Biological plausibility:
Ciliary function and mucus transport are invariably linked to effective mucus transport along the mucociliary escalator (Bustamante-Marin and Ostrowski, 2017; Mall, 2008). Therefore, this KER is biologically plausible.

Empirical evidence:
Studies in animal models of ciliopathies and in individuals with genetic disorders causing cilia defects demonstrate that absent or asynchronous cilia beating results in defective mucus clearance from the lungs, consequently leading to respiratory infections that may be chronic recurrent in nature and ultimately lead to declining lung function (Knowles et al., 2013; Munkholm and Mortensen, 2014; Tilley et al., 2015). Similarly, indirect effects of airway inflammation, caused for example by respiratory infections or allergies, are known to be responsible for changes in cilia beating and hence mucus clearance (Almeida-Reis et al., 2010; Hisamatsu and Nakajima, 2000; Maurer et al., 1982). Finally, airway epithelial injury following exposure to inhalation toxicants can also damage cilia and inhibit cilia function and thereby impair MCC (Iravani and Van As, 1972; Wanner et al., 1996).
A decrease in CBF resulting from sulfur dioxide exposure reduced mucociliary clearance in dogs (Yeates et al., 1997) and mucociliary activity in guinea pig tracheas (Knorst et al., 1994). In rats, formaldehyde inhalation exposure resulted in lower numbers of ciliated cells, while ciliary activity and mucus flow rates were decreased in a dose and time-dependent manner (Morgan et al., 1986). In humans, CBF positively correlates with nasal mucociliary clearance time (Ho et al., 2001), and bronchiectasis patients have lower nasal CBF and slower mucociliary transport (MCT) (Rutland and Cole, 1981). Administration of nebulized CBF inhibitors and enhancers quantifiably decreased or increased mucociliary clearance, respectively (Boek et al., 1999; Boek et al., 2002). Increased CBF and MCT was also noted in human sinonasal epithelial cell cultures treated with Myrtol®, an essential oil distillate (Lai et al., 2014) and in sheep tracheas and human airway epithelial cultures subjected to temperature changes (Kilgour et al., 2004; Sears et al., 2015). Exposures of frog palate epithelia to formaldehyde and PM10 reduced MCC and mucociliary transport, but only formaldehyde-treated epithelia showed decreases in CBF (Morgan et al., 1984; Macchione et al., 1999; Fló-Neyret et al., 2001).
The available evidence does not interrogate the direct relationship between CBF and MCC, but rather evaluates both outcomes in parallel. However, because of the intrinsic linkage of cilia function and MCC, we find the empirical evidence in support of this KER to be moderate.
Ex vivo treatment of sheep trachea with acetylcholine and epinephrine increased CBF, but only acetylcholine increased surface liquid velocity, while both parameters were decreased upon incubation with platelet-activating factor (Seybold et al., 1990).

Uncertainties and inconsistencies:
Although ciliary function is considered a primary determinant for effective MCC (Duchateau et al., 1985; Gizurarson, 2015), there is evidence that suggests that MCC can be impeded by other factors that do not affect CBF. For example, nasal CBF in cigarette smokers regularly exhaling through the nose was not significantly different from that of nonsmokers, although they exhibited significantly longer nasomuciliary clearance times compared to nonsmokers. Possible explanations offered for this discrepancy were a potential loss of cilia in the nasal epithelium or increased mucus viscoelasticity (Stanley et al., 1986). Similarly, formaldehyde exposure of rats resulted in decreased cilia numbers and slower mucus flow rates (Morgan KT et al., 1986). On the other hand, there are a number of pharmacological compounds that improve mucociliary clearance through reductions in mucus viscosity, but have no effect on CBF (Jiao and Zhang, 2019), or through increases in CBF, but have no effect on mucociliary clearance (Phillips et al., 1990).

Known modulating factors:
Physiological factors such as age, sex, posture, sleep, and exercise were shown to affect MCC, although study findings are not always concordant (Houtmeyers et al., 1999). MCC and CBF, for example, were observed to decrease with age in several species in numerous studies (e.g. guinea pigs, mice, and human) (Bailey et al., 2014; Grubb et al., 2016; Ho et al., 2001; Joki and Saano, 1997; Paul et al., 2013; Yager et al., 1978), but evidence by (Agius et al., 1998) suggests that age does not have a major effect on CBF.

Quantitative understanding:
There are several studies providing insights into the negative effect of inhalation exposures on CBF and MCC, that are in line with the current thinking on how these two KEs connect. Additionally, pharmacological studies demonstrated that stimulation of CBF typically results in stimulation of MCC. However, since most studies usually evaluated the KEs in parallel, and even though some results support both dose response and temporal sequence of the KEs, none of the available data affirms causal linkage between CBF and MCC. Our understanding of the evidence is therefore moderate.

Response-response relationship:
CBF decreased sequentially with increasing SO2 doses in dogs. CBF decreased from 6.3 ± 0.2 (SE) Hz at baseline to 5.7 ± 0.2 Hz at 5.5 ppm SO2. Five ppm SO2 delivered to both the trachea and tracheobronchial airways for 20 min also caused a marked decrease in mean bronchial mucociliary clearance from 53.7 ± 5.7% to 32.8 ± 7.7% after 90 min (Yeates et al., 1997).
The effects of 30-min exposure to SO2 on mucociliary activity (MCA) and ciliary beat frequency (CBF) were studied in 31 guinea pig tracheas. A 63% reduction in mean MCA and statistically insignificant changes in CBF were recorded at concentrations of 2.5 ppm SO2. Higher SO2 concentrations caused further impairment of MCA as well as a dose-dependent decrease in CBF: At 5 ppm SO2, CBF decreased by 45%, at 12.5 ppm by 72%. The maximum decrease in MCA (81%) was observed with 7.5 ppm SO2; the highest SO2 concentration did not decrease MCA further. The decrease in MCA was associated with an impairment of CBF only at SO2 concentrations ≥5.0 ppm (Knorst et al., 1994b).
Administration of a nebulized CBF inhibitor (0.9% NaCl) to 15 healthy volunteers significantly decreased mucociliary transport (MCT) from 7.9±1.5 mm/min (SEM) to 4.5±1.6 mm/min. Salbutamol, a CBF enhancer, significantly increased MCT from 8.0±1.4 to 12.5±1.1 mm/min (Boek et al., 2002; Boek et al., 1999).
Cooling human airway epithelial cultures grown at the air-liquid interface from 37°C to 25°C over the course of approx. 20 min decreased CBF from 12 to 6 Hz and mucociliary transport (MCT) from 140 to 90 µm/s. Extending the range of temperature tested, CBF was found to increase by 0.49±0.06 Hz for every temperature increase by 1°C, and this was mirrored by an increase in MCT. MCT increased on average between 5 and 11 µm/s for every Hz increase in CBF. This study also showed that CBF decreased with increasing mucin concentration, dropping from 12.4 Hz at 2% bovine submaxillary mucin (BSM) to 10.1 Hz at 8% BSM, concurrent with a ca. 70% reduction in MCT. In addition, treatment with 10 µM basolateral forskolin reproducibly increased CBF by 19.3±2.1% and MCT by 24.4±3.1% over baseline (Sears et al., 2015). In sheep trachea CBF and mucus transport velocity (MTV) were 9.8±2.7 beats/s and 5.7±2.6 mm/min, respectively, at baseline. Temperature reductions from 37°C to 34°C caused a progressive decline in CBF (ca. –20% at 2 h and –90% at 4 h) and MTV (ca. –50% at 2 h and –90% at 4 h), which was further exacerbated by additional temperature decreases (30°C; CBF: ca. –75% at 2 h; MTV: –80% at 2 h) (Kilgour et al., 2004).
Frog palate preparations were incubated with 1.25, 2.5 and 5.0 ppm formaldehyde. At formaldehyde doses of 2.5 and 5 ppm, CBF decreased by ca. 25% compared to baseline within 30 min and by 35-50% within 60 min (Fló-Neyret et al., 2001).
Incubation of frog palates with PM10 from Sao Paolo, Brazil, for up to 120 min did not affect CBF but decreased MCT at concentrations ≥1000 pg/m3 (Macchione et al., 1999)
In freshly excised sheep tracheas, a 60-min incubation with 10 µM platelet-activating factor caused a 6% decrease in CBF and a dose-dependent decrease in surface liquid velocity, reaching a maximum of 63% (Seybold et al., 1990).
In patients with bronchiectasis, nasal CBF was 12.8±1.3 Hz and nasal clearance time was 31.8± 18.4 min. In comparison, in healthy controls, nasal CBF was 14.0±1.3 Hz and nasal clearance time was 17.6± 8.3 min (Rutland and Cole, 1981).
Following basolateral treatment of human sinonasal epithelial cell cultures grown at the air-liquid interface with Myrtol®, a phytopharmaceutical mixture of distillates of rectified essential oils of eucalyptus, sweet orange, myrtle, and lemon as the active ingredients, increased CBF in a dose-dependent manner, with a maximum stimulation with 0.1% of 48±7% after 30 min. The same concentration caused a 46±16% increase in MCT at 40 min (Lai et al., 2014).
In New Zealand white rabbits exposed to 3 ppm NO2 for 24 h, the average CBF decreased from 764 beats/min to 692 beats/min, and the transport velocity decreased from 5.23 mm/min to 3.03 mm/min (Kakinoki, 1998).

Time scale:
A 20-minute exposure of dogs to SO2 caused a decrease in mean bronchial MCC after 90 min (Yeates et al., 1997).
Frog palate epithelia were incubated with 1.25, 2.5 and 5.0 ppm formaldehyde. At formaldehyde doses of 2.5 and 5 ppm, CBF decreased by ca. 25% compared to baseline within 30 min and by 35-50% within 60 min (Fló-Neyret et al., 2001).
Incubation of freshly excised sheep tracheas with 10 µM platelet-activating factor caused a maximal decrease in CBF of 6% after 60 min and decrease in surface liquid velocity of ca. 30% at 20 min, ca. 50% at 40 min and 63% after 60 min (Seybold et al., 1990).
Following basolateral treatment of human sinonasal epithelial cell cultures grown at the air-liquid interface with different concentrations of Myrtol®, CBF increased rapidly within the first 30 min and then declined thereafter. The maximum response for MCT was seen after 40 min (Lai et al., 2014).

Feedback loops:
Unknown

Taxonomic applicability:
Evidences for this KER are derived from studies carried out in dog, gunea pig, rat, frog, sheep, rabbit model systems as well as in human epithelial cell cultures. MCC and CBF were observed to decrease with age in several species (e.g. guinea pigs, mice, and human) (Bailey et al., 2014; Grubb et al., 2016; Ho et al., 2001; Joki and Saano, 1997; Paul et al., 2013; Yager et al., 1978), but evidence by (Agius et al., 1998) suggests that age does not have a major effect on CBF.

References:
Agius, A.M., Smallman, L.A., and Pahor, A.L. (1998). Age, smoking and nasal ciliary beat frequency. Clin. Otolaryngol. Allied Sci. 23, 227-230.
Almeida-Reis, R., Toledo, A.C., Reis, F.G., Marques, R.H., Prado, C.M., Dolhnikoff, M., et al. (2010). Repeated stress reduces mucociliary clearance in animals with chronic allergic airway inflammation. Respir. Physiol. Neurobiol. 173, 79-85.
Bailey, K.L., Bonasera, S.J., Wilderdyke, M., Hanisch, B.W., Pavlik, J.A., DeVasure, J., et al. (2014). Aging causes a slowing in ciliary beat frequency, mediated by PKCε. Am. J. Physiol. Lung Cell. Mol. Physiol. 306, L584-L589.
Boek, W.M., Graamans, K., Natzijl, H., van Rijk, P.P., and Huizing, E.H. (2002). Nasal Mucociliary Transport: New Evidence for a Key Role of Ciliary Beat Frequency. Laryngoscope 112, 570-573.
Boek, W.M., Keleş, N., Graamans, K., and Huizing, E.H. (1999). Physiologic and hypertonic saline solutions impair ciliary activity in vitro. Laryngoscope 109, 396-399.
Bustamante-Marin, X.M. and Ostrowski, L.E. (2017). Cilia and Mucociliary Clearance. Cold Spring Harb. Persp. Biol. 9, a028241.
Duchateau, G.S., Merkus, F.W., Zuidema, J., and Graamans, K. (1985). Correlation between nasal ciliary beat frequency and mucus transport rate in volunteers. The Laryngoscope 95, 854-859.
Fló-Neyret, C., Lorenzi-Filho, G., Macchione, M., Garcia, M.L.B., and Saldiva, P.H.N. (2001). Effects of formaldehyde on the frog's mucociliary epithelium as a surrogate to evaluate air pollution effects on the respiratory epithelium. Braz. J. Med. Biol. Res. 34, 639-643.
Gizurarson, S. (2015). The effect of cilia and the mucociliary clearance on successful drug delivery. Biol. Pharmaceut. Bull. b14-00398.
Grubb, B.R., Livraghi-Butrico, A., Rogers, T.D., Yin, W., Button, B., and Ostrowski, L.E. (2016). Reduced mucociliary clearance in old mice is associated with a decrease in Muc5b mucin. Am. J. Physiol. Lung Cell. Mol. Physiol. 310, L860-L867.
Hisamatsu, K.-i., and Nakajima, M. (2000). Pranlukast protects leukotriene C4- and D4-induced epithelial cell impairment of the nasal mucosa in vitro. Life Sci. 67, 2767-2773.
Ho, J.C., Chan, K.N., Hu, W.H., Lam, W.K., Zheng, L., Tipoe, G.L., et al. (2001). The Effect of Aging on Nasal Mucociliary Clearance, Beat Frequency, and Ultrastructure of Respiratory Cilia. Am. J. Respir. Crit. Care Med. 163, 983-988.
Houtmeyers, E., Gosselink, R., Gayan-Ramirez, G., and Decramer, M. (1999). Regulation of mucociliary clearance in health and disease. Eur. Respir. J. 13, 1177-1188.
Iravani, J., and Van As, A. (1972). Mucus transport in the tracheobronchial tree of normal and bronchitic rats. J. Pathol. 106, 81-93.
Jiao, J., and Zhang, L. (2019). Influence of Intranasal Drugs on Human Nasal Mucociliary Clearance and Ciliary Beat Frequency. Allergy Asthma Immunol. Res. 11, 306-319.
Joki, S., and Saano, V. (1997). Influence of ageing on ciliary beat frequency and on ciliary response to leukotriene D4 in guinea‐pig tracheal epithelium. Clin. Exp. Pharmacol. Physiol. 24, 166-169.
Kakinoki, Y.O., Ayaki Tanaka, Yushi Washio, Koji Yamada, Yoshiaki Nakai, Kazuhiro Morimoto, Yasushi (1998). Nitrogen dioxide compromises defence functions of the airway epithelium. Acta Otolaryngol. 118, 221-226.
Kilgour, E., Rankin, N., Ryan, S., and Pack, R. (2004). Mucociliary function deteriorates in the clinical range of inspired air temperature and humidity. Intensive Care Med. 30, 1491-1494.
Knorst, M.M., Kienast, K., Riechelmann, H., Müller-Quernheim, J., and Ferlinz, R. (1994). Effect of sulfur dioxide on mucociliary activity and ciliary beat frequency in guinea pig trachea. Int. Arch. Occup. Environ. Health 65, 325-328.
Knowles, M.R., Daniels, L.A., Davis, S.D., Zariwala, M.A., and Leigh, M.W. (2013). Primary ciliary dyskinesia. Recent advances in diagnostics, genetics, and characterization of clinical disease. Am. J. Respir. Crit. Care Med. 188, 913-922.
Lai, Y., Dilidaer, D., Chen, B., Xu, G., Shi, J., Lee, R.J., et al. (2014). In vitro studies of a distillate of rectified essential oils on sinonasal components of mucociliary clearance. Am. J. Rhinol. Allergy 28, 244-248.
Macchione, M., Oliveira, A.P., Gallafrio, C.T., Muchão, F.P., Obara, M.T., Guimarães, E.T., et al. (1999). Acute effects of inhalable particles on the frog palate mucociliary epithelium. Environ. Health Perspect. 107), 829-833.
Mall, M.A. (2008). Role of cilia, mucus, and airway surface liquid in mucociliary dysfunction: lessons from mouse models. J. Aerosol Med. Pulm. Drug Delivery 21, 13-24.
Maurer, D., Sielczak, M., Oliver Jr, W., Abraham, W., and Wanner, A. (1982). Role of ciliary motility in acute allergic mucociliary dysfunction. J. Appl. Physiol. 52, 1018-1023.
Morgan, K., Patterson, D., and Gross, E. (1986). Responses of the nasal mucociliary apparatus of F-344 rats to formaldehyde gas. Toxicol. Appl. Pharmacol. 82, 1-13.
Munkholm, M., and Mortensen, J. (2014). Mucociliary clearance: pathophysiological aspects. Clin. Physiol. Funct. Imaging 34, 171-177.
Paul, P., Johnson, P., Ramaswamy, P., Ramadoss, S., Geetha, B., and Subhashini, A.S. (2013). The Effect of Ageing on Nasal Mucociliary Clearance in Women: A Pilot Study. ISRN Pulmonology 2013, 5.
Phillips, P.P., McCaffrey, T.V., and Kern, E.B. (1990). The in vivo and in vitro effect of phenylephrine (Neo Synephrine) on nasal ciliary beat frequency and mucociliary transport. Otolaryngology Head Neck Surg. 103, 558-565.
Rubin, B.K. (2007). Mucus structure and properties in cystic fibrosis. Paediatr. Respir. Rev. 8, 4-7.
Rutland, J., and Cole, P.J. (1981). Nasal mucociliary clearance and ciliary beat frequency in cystic fibrosis compared with sinusitis and bronchiectasis. Thorax 36, 654-658.
Sears, P.R., Yin, W.-N., and Ostrowski, L.E. (2015). Continuous mucociliary transport by primary human airway epithelial cells in vitro. Am. J. Physiol. Lung Cell. Mol. Physiol. 309, L99-L108.
Seybold, Z.V., Mariassy, A.T., Stroh, D., Kim, C.S., Gazeroglu, H., and Wanner, A. (1990). Mucociliary interaction in vitro: effects of physiological and inflammatory stimuli. J. Appl. Physiol. 68, 1421-1426.
Stanley, P., Wilson, R., Greenstone, M., MacWilliam, L., and Cole, P. (1986). Effect of cigarette smoking on nasal mucociliary clearance and ciliary beat frequency. Thorax 41, 519-523.
Tilley, A.E., Walters, M.S., Shaykhiev, R., and Crystal, R.G. (2015). Cilia dysfunction in lung disease. Ann. Rev. Physiol. 77, 379-406.
Wanner, A., Salathe, M., and O'Riordan, T.G. (1996). Mucociliary clearance in the airways. Am. J. Respir. Crit. Care Med. 154, 1868-1902.
Yager, J., Chen, T.-M., and Dulfano, M.J. (1978). Measurement of frequency of ciliary beats of human respiratory epithelium. Chest 73, 627-633.
Yeates, D.B., Katwala, S.P., Daugird, J., Daza, A.V., and Wong, L.B. (1997). Excitatory and inhibitory neural regulation of tracheal ciliary beat frequency (CBF) activated by ammonia vapour and SO2. Ann. Occup. Hyg. 41, 736-744.